# beta-D-Mannose
KEGG compound C02209
Also called: beta-D-Mannopyranose

Properties:
Formula: C6H12O6
Exact mass: 180.0634
Mol weight: 180.16

Reactions:
beta-D-Mannose <=> beta-D-Glucose (R12664, EC 5.1.3.44)

Comment:
D-Mannose
alpha-D-Mannose

Cross-references:
PubChem: 5277
ChEBI: 28563
PDB-CCD: BMA[PDBj]
NIKKAJI: J44.949K
